# Straboviridae glutathionylspermidine synthase
KEGG ortholog K27457

Functional classification
KEGG Orthology (KO) > Not Included in Pathway or Brite > Unclassified: genetic information processing > Viral proteins
